MNXR114162: D-galactaro-1,4-lactone lyase (ring-opening)

Reaction: D-galactaro-1,4-lactone (MNXM145707) = H(+) (MNXM1) + 5-dehydro-4-deoxy-D-glucarate (MNXM854)
Mass and charge balanced.
Compounds:
- D-galactaro-1,4-lactone (MNXM145707; chebi:85317), C6H7O7, charge -1, SMILES O=C([O-])[C@@H](O)[C@@H]1OC(=O)[C@H](O)[C@H]1O
- H(+) (MNXM1; mnx:PROTON), H, charge 1, SMILES [H+]
- 5-dehydro-4-deoxy-D-glucarate (MNXM854; chebi:42819), C6H6O7, charge -2, SMILES O=C([O-])C(=O)C[C@H](O)[C@@H](O)C(=O)[O-]
EC numbers: 5.5.1.27 (D-galactarolactone cycloisomerase)

The same reaction in each source database:
- KEGG R10847 (D-galactaro-1,4-lactone lyase (ring-opening)): D-Galactaro-1,4-lactone <=> 5-Dehydro-4-deoxy-D-glucarate
- MetaCyc RXN-15902 (galactarolactone cycloisomerase): D-galactaro-1,4-lactone => 5-dehydro-4-deoxy-D-glucarate + H+
- Rhea 45600: D-galactaro-1,4-lactone = 5-dehydro-4-deoxy-D-glucarate + H(+)
- ModelSEED rxn46941 (galactarolactone cycloisomerase): 1,4-galactarolactone = H+ + 5-Dehydro-4-deoxy-D-glucarate
